A compound

[Properties]
- Formula: C10H13N
- Exact mass: 147.1048
- Mol weight: 147.22

[Reactions]
- Geraniol <=> this compound (R08502)

[Pathways]
- Biosynthesis of alkaloids derived from terpenoid and polyketide (map01066)
- Biosynthesis of secondary metabolites (map01110)

Name of this compound: Actinidine
KEGG compound C09910
Also called: (-)-Actinidine

[Cross-references]
- CAS: 524-03-8
- PubChem: 12096
- ChEBI: 2443
- KNApSAcK: C00001961
- NIKKAJI: J15.234J
